MNXR113842: reaction in the MetaNetX namespace

Reaction: Reduced acceptor (MNXM1102419) + CO2 (MNXM13) + diacetyl (MNXM1467) = (2S)-2-acetolactate (MNXM1103847) + Acceptor (MNXM8975)
Not balanced or not checked.
Compounds:
- Reduced acceptor (MNXM1102419; keggC:C00030)
- CO2 (MNXM13; chebi:16526), CO2, charge 0, SMILES O=C=O
- diacetyl (MNXM1467; chebi:16583), C4H6O2, charge 0, SMILES CC(=O)C(C)=O
- (2S)-2-acetolactate (MNXM1103847; chebi:58476), C5H7O4, charge -1, SMILES CC(=O)[C@](C)(O)C(=O)[O-]
- Acceptor (MNXM8975; keggC:C00028)

The same reaction in each source database:
- KEGG R10506: (S)-2-Acetolactate + Acceptor <=> Diacetyl + CO2 + Reduced acceptor
